Enzyme: glutathione amide-dependent peroxidase
EC 1.11.1.17
Class: Oxidoreductases > Acting on a peroxide as acceptor > Peroxidases
Systematic name: glutathione amide:hydrogen-peroxide oxidoreductase

Reaction:
2 glutathione amide + H2O2 = glutathione amide disulfide + 2 H2O

Reactions in KEGG:
2 Glutathione amide + Hydrogen peroxide <=> Glutathione amide disulfide + 2 H2O (R09563)

Substrates:
glutathione amide; H2O2

Products:
glutathione amide disulfide; H2O

Comment:
This enzyme, which has been characterized from the proteobacterium Marichromatium gracile, is a chimeric protein, containing a peroxiredoxin-like N-terminus and a glutaredoxin-like C terminus. The enzyme has peroxidase activity towards hydrogen peroxide and several small alkyl hydroperoxides, and is thought to represent an early adaptation for fighting oxidative stress [1]. The glutathione amide disulfide produced by this enzyme can be restored to glutathione amide by EC 1.8.1.16 (glutathione amide reductase).

Orthologs:
glutathione amide-dependent peroxidase (garA, K23075)

History:
EC 1.11.1.17 created 2010

References:
Vergauwen B et al. Characterization of glutathione amide reductase from Chromatium gracile. Identification of a novel thiol peroxidase (Prx/Grx) fueled by glutathione amide  redox cycling. J Biol Chem 276:20890-7 (2001) PMID:11399772
